Data on one enzyme class from the literature (BRENDA) (part 1 of 3)
Reaction: phosphonate + NAD+ + H2O = phosphate + NADH + H+

Reaction and mechanism:
- phosphonate + NAD+ + H2O = phosphate + NADH + H+ (different reaction mechanism discussed); Pseudomonas stutzeri [Relyea 2005b]
- phosphonate + NAD+ + H2O = phosphate + NADH + H+ (reaction mechanism for enzyme with monoanionic phosphite substrate with proximal water (the monoOA-proximal or monoOB-proximal string), detailed overview. Although the mechanism for the monoanionic phosphite substrate with proximal water is the same when OA or OB is protonated, the free energy barriers and reaction free energies are quite different); Stutzerimonas stutzeri [Stevens 2020]

Natural substrates and products:
- phosphite + H2O + NAD+ -> phosphate + NADH + H+; Pseudomonas stutzeri [Vrtis 2001]
- phosphite + H2O + NAD+ => phosphate + NADH + H+ (use of phosphite as energy source, regeneration of NADH); Pseudomonas stutzeri [Costas 2001]
- phosphonate + H2O + NAD+ => phosphate + NADH (NADH regeneration system); Pseudomonas stutzeri, Alcaligenes faecalis, Pseudomonas stutzeri WM88 [Woodyer 2003, Relyea 2005b]
- phosphonate + H2O + NAD+ => phosphate + NADH (enables growth on phosphonate as sole phosphorous source); Pseudomonas stutzeri [Relyea 2005a]
- phosphonate + NAD+ + H2O -> phosphate + NADH + H+; Pseudomonas stutzeri, Pseudomonas stutzeri WM88, Ralstonia sp., Stutzerimonas stutzeri [Beyer 2017, Ranaghan 2014, Kanda 2014, Howe 2019, Stevens 2020]

Substrates and products:
- enzyme does not accept any alternative substrates; Pseudomonas stutzeri, Pseudomonas stutzeri WM88 [Relyea 2005a, Relyea 2005b]
- phosphite dehydrogenase catalyzes the transfer of a hydride from phosphite to NAD+, producing phosphate and NADH. Temperature-independent kinetic isotope effects show evidence for a Marcus-like model of hydride tunneling in phosphite dehydrogenase. The hydride transfer remains entirely rate-limiting between 5°C and 45°C; Stutzerimonas stutzeri [Howe 2019]
- hydroxypyruvate + NAD+ -> pyruvate + NADH (very poor substrate); Pseudomonas stutzeri [Costas 2001]
- phosphite + H2O + NAD+ -> phosphate + NADH + H+; Pseudomonas stutzeri, Pseudomonas sp., Pseudomonas sp. K [Johannes 2005, Woodyer 2006, McLachlan 2008, Liu 2012]
- phosphite + H2O + NAD+ -> phosphate + NADH + H+ (Asp79 is important in orienting Arg237 for proper interaction with phosphite); Pseudomonas stutzeri, Pseudomonas stutzeri WW88 [Fogle 2007]
- phosphite + H2O + NAD+ => phosphate + NADH + H+; Pseudomonas stutzeri [Costas 2001]
- phosphite + H2O + NADP+ -> phosphate + NADPH + H+; Pseudomonas stutzeri [Woodyer 2006]
- phosphite + H2O + NADP+ -> phosphate + NADPH + H+ (NADP poorly substitutes for NAD+); Pseudomonas stutzeri [Costas 2001, Vrtis 2001]
- phosphonate + H2O + NAD+ => phosphate + NADH; Pseudomonas stutzeri, Alcaligenes faecalis, Pseudomonas stutzeri WM88 [Woodyer 2003, Relyea 2005a, Relyea 2005b]
- phosphonate + H2O + NADP+ => phosphate + NADPH (100-fold lower activity than with NAD+); Pseudomonas stutzeri [Woodyer 2003]
- phosphonate + H2O + NADP+ => phosphate + NADPH (NADP+ is a very poor hydride acceptor with the wild type enzyme); Pseudomonas stutzeri, Pseudomonas stutzeri WM88 [Relyea 2005b]
- phosphonate + NAD+ + H2O -> phosphate + NADH + H+; Methylorubrum extorquens, Nostoc punctiforme, Cupriavidus metallidurans, Pseudomonas stutzeri, Methylorubrum extorquens ATCC 14718 / DSM 1338 / JCM 2805 / NCIMB 9133 / AM1, Cupriavidus metallidurans CH34, Ralstonia sp., Pseudomonas stutzeri WM88, Ralstonia sp. 4506 [Hung 2012, Hirota 2012, Ranaghan 2014]

Cofactors:
- NAD(P)+; Pseudomonas stutzeri [Fogle 2007]
- NAD+; Pseudomonas stutzeri, Alcaligenes faecalis, Ralstonia sp., Stutzerimonas stutzeri [Woodyer 2003, Relyea 2005a, Relyea 2005b, McLachlan 2008, Beyer 2017, Ranaghan 2014, Kanda 2014, Howe 2019, Stevens 2020]
- NADP+; Pseudomonas stutzeri [Relyea 2005b]
- NADP+ (100-fold lower activity than with NAD+); Pseudomonas stutzeri [Woodyer 2003]

Metals and ions:
- EDTA (1 mM, about 155% of initial activity); Pseudomonas sp. [Liu 2012]
- Fe3+ (1 mM, about 150% of initial activity); Pseudomonas sp. [Liu 2012]
- Mg2+ (1 mM, about 125% of initial activity); Pseudomonas sp. [Liu 2012]

Inhibitors (-):
- not inhibitory: arsenite, NaCl; Ralstonia sp. [Hirota 2012]
- slow steps after hydride transfer do not significantly limit the rate of reaction for the wild-type enzyme, the active site mutants, or the thermostable mutant; Pseudomonas stutzeri [Fogle 2007]
- arsenite; Pseudomonas stutzeri [Costas 2001]
- arsenite (4 mM, 90% residual activity); Pseudomonas stutzeri [Hirota 2012]
- Cd2+ (1 mM, no residual activity); Pseudomonas sp. [Liu 2012]
- Cu2+ (1 mM, about 55% of initial activity); Pseudomonas sp. [Liu 2012]
- D,L-hydroxyisocaproate; Pseudomonas stutzeri [Costas 2001]
- D-2-hydroxy-4-methylvalerate; Pseudomonas stutzeri [Costas 2001]
- D-glycerate; Pseudomonas stutzeri [Costas 2001]
- diethyl dicarbonate; Pseudomonas stutzeri [Relyea 2005b]
- formate; Pseudomonas stutzeri [Costas 2001]
- Mn2+ (1 mM, about 65% of initial activity); Pseudomonas sp. [Liu 2012]
- NaCl; Pseudomonas stutzeri [Costas 2001]
- NaCl (4 mM, 87% residual activity); Pseudomonas stutzeri [Hirota 2012]
- NAD+; Cupriavidus metallidurans, Methylorubrum extorquens, Nostoc punctiforme, Pseudomonas stutzeri [Hung 2012]
- NADH (competitive); Pseudomonas stutzeri [Costas 2001]
- nitrate (4 mM, 21% residual activity); Pseudomonas stutzeri [Hirota 2012]
- nitrate (4 mM, 40% residual activity); Ralstonia sp. [Hirota 2012]
- nitrite; Pseudomonas stutzeri [Costas 2001]
- sulfite; Pseudomonas stutzeri [Ranaghan 2014]
- sulfite (4 mM, 16% residual activity); Pseudomonas stutzeri [Hirota 2012]
- sulfite (4 mM, 56% residual activity); Ralstonia sp. [Hirota 2012]
- sulfite (competitive, cocrystal structure); Pseudomonas stutzeri [Zou 2012]
- sulfite (dead end inhibitor, competitive); Pseudomonas stutzeri [Costas 2001]
- sulfite (strong inhibitor, competitive with respect to phosphonate, uncompetitive with respect to NAD+); Pseudomonas stutzeri [Relyea 2005a]
- sulfite (strong inhibitor, competitive with respect to posphonate); Pseudomonas stutzeri [Relyea 2005b]
- Zn2+ (1 mM, about 35% of initial activity); Pseudomonas sp. [Liu 2012]

Ki:
- 0.48 mM for NAD+ (mutant R301A, pH 7.3, 25°C); Pseudomonas stutzeri [Hung 2012]
- 0.97 mM for NAD+ (mutant R301K, pH 7.3, 25°C); Pseudomonas stutzeri [Hung 2012]
- 1.03 mM for NAD+ (mutant 17X-PTDH, pH 7.3, 25°C); Pseudomonas stutzeri [Hung 2012]

KM:
- pre-steady-state and steady-state kinetic analysis of wild-type and mutant enzymes, overview. The hydride transfer remains entirely rate-limiting between 5°C and 45°C; Stutzerimonas stutzeri [Howe 2019]
- 0.001 mM for phosphite (mutant R237K); Pseudomonas stutzeri [Fogle 2007]
- 0.0026 mM for NAD+ (pH 7.2, 30°C); Ralstonia sp. [Hirota 2012]
- 0.004 mM for NADP+ (25°C, pH 7.25, E175A/A176R mutant enzyme); Pseudomonas stutzeri [Woodyer 2003]
- 0.0045 mM for NAD+ (pH 7.3, 25°C); Cupriavidus metallidurans [Hung 2012]
- 0.0073 mM for phosphonate (pH 7.2, 30°C); Pseudomonas stutzeri [Hirota 2012]
- 0.0087 mM for phosphonate (pH 7.2, 30°C); Ralstonia sp. [Hirota 2012]
- 0.012 mM for NAD+ (mutant D79N); Pseudomonas stutzeri [Fogle 2007]
- 0.014 mM for phosphite (cosubstrate NAD+, mutant K330*, pH 7.3, 25°C); Pseudomonas stutzeri [Woodyer 2006]
- 0.016 mM for NAD+ (25°C, pH 7.25, E175A mutant enzyme); Pseudomonas stutzeri [Woodyer 2003]
- 0.016 mM for NAD+ (pH 7.2, 40°C); Ralstonia sp. [Hirota 2012]
- 0.0194 mM for NAD+ (pH 7.3, 25°C); Nostoc punctiforme [Hung 2012]
- 0.02 mM for NAD+ (25°C, pH 7.25, E175A/A176R mutant enzyme); Pseudomonas stutzeri [Woodyer 2003]
- 0.022 mM for NAD+ (mutant 17X-PTDH, pH 7.3, 25°C); Pseudomonas stutzeri [Hung 2012]
- 0.022 mM for NAD+ (pH 7.0, 25°C); Pseudomonas sp. [Liu 2012]
- 0.024 mM for phosphonate (pH 7.2, 40°C); Ralstonia sp. [Hirota 2012]
- 0.0254 mM for phosphonate (pH 7.3, 25°C); Nostoc punctiforme [Hung 2012]
- 0.027 mM for phosphite (cosubstrate NAD+, mutant M26I/E332N/C336D, pH 7.3, 25°C); Pseudomonas stutzeri [Woodyer 2006]
- 0.028 mM for phosphonate (mutant 17X-PTDH, pH 7.3, 25°C); Pseudomonas stutzeri [Hung 2012]
- 0.03 mM for phosphite (cosubstrate NAD+, mutant D13E/M26I/E332N/C336D, pH 7.3, 25°C); Pseudomonas stutzeri [Woodyer 2006]
- 0.032 mM for NAD+ (mutant M26I/E332N/C336D, pH 7.3, 25°C); Pseudomonas stutzeri [Woodyer 2006]
- 0.034 mM for NAD+ (mutant D13E/M26I/E332N/C336D, pH 7.3, 25°C); Pseudomonas stutzeri [Woodyer 2006]
- 0.035 mM for NAD+ (wild-type); Pseudomonas stutzeri [Fogle 2007]
- 0.035 mM for phosphite (mutant D79N); Pseudomonas stutzeri [Fogle 2007]
- 0.036 mM for NAD+ (mutant Y139F, pH 7.3, 25°C); Pseudomonas stutzeri [Hung 2012]
- 0.037 mM for NAD+ (mutant K330*, pH 7.3, 25°C); Pseudomonas stutzeri [Woodyer 2006]
- 0.039 mM for NAD+ (mutant D13E/M26I/E175A/T181S/E332N/C336D, pH 7.3, 25°C); Pseudomonas stutzeri [Woodyer 2006]
- 0.039 mM for phosphonate (mutant Y139F, pH 7.3, 25°C); Pseudomonas stutzeri [Hung 2012]
- 0.04 mM for NAD+ (12 x PTDH mutant); Pseudomonas stutzeri [McLachlan 2008]
- 0.04 mM for NAD+ (mutant Q137R/I150F/Q215L/R275Q/L276Q/A319E/V315A/Q132R/V71I/E130K/I313L/A325V, pH 7.3, 25°C); Pseudomonas stutzeri [Johannes 2005]
- 0.0405 mM for NAD+ (pH 7.3, 25°C); Methylorubrum extorquens [Hung 2012]
- 0.041 mM for NAD+ (mutant D13E/M26I/E175A/E332N/C336D, pH 7.3, 25°C); Pseudomonas stutzeri [Woodyer 2006]
- 0.045 mM for NAD+ (mutant D13E/M26I/E175A/T181S/A308T/E332N/C336D, pH 7.3, 25°C); Pseudomonas stutzeri [Woodyer 2006]
- 0.045 mM for phosphite (mutant Q132R, pH 7.3, 25°C); Pseudomonas stutzeri [Johannes 2005]
- 0.046 mM for NAD+ (mutant Q132R/Q137R/I150F/Q215L/R275Q, pH 7.3, 25°C); Pseudomonas stutzeri [Johannes 2005]
- 0.046 mM for phosphite (12 x PTDH mutant); Pseudomonas stutzeri [McLachlan 2008]
- 0.046 mM for phosphite (mutant Q137R/I150F/Q215L/R275Q/L276Q/A319E/V315A/Q132R/V71I/E130K/I313L/A325V, pH 7.3, 25°C); Pseudomonas stutzeri [Johannes 2005]
- 0.047 mM for phosphite (cosubstrate NAD+, wild-type, pH 7.3, 25°C); Pseudomonas stutzeri [Woodyer 2006]
- 0.048 mM for phosphite (cosubstrate NAD+, mutant D13E/M26I/E175A/T181S/A308T/E332N/C336D, pH 7.3, 25°C); Pseudomonas stutzeri [Woodyer 2006]
- 0.048 mM for phosphite (mutant Q137R, pH 7.3, 25°C); Pseudomonas stutzeri [Johannes 2005]
- 0.05 mM for NAD+ (Opt12 variant); Pseudomonas stutzeri [McLachlan 2008]
- 0.05 mM for NAD+ (mutant Q137R/I150F/Q215L/R275Q/L276Q/A319E/V315A/A325V, pH 7.3, 25°C); Pseudomonas stutzeri [Johannes 2005]
- 0.052 mM for NAD+ (mutant Q137R/I150F/Q215L/R275Q/A319E, pH 7.3, 25°C); Pseudomonas stutzeri [Johannes 2005]
- 0.0522 mM for NAD+ (wild-type, pH 7.3, 25°C); Pseudomonas stutzeri [Hung 2012]
- 0.053 mM for NAD+ (25°C, pH 7.25, wild type enzyme); Pseudomonas stutzeri [Woodyer 2003]
- 0.053 mM for NAD+ (wild-type, pH 7.3, 25°C); Pseudomonas stutzeri [Woodyer 2006]
- 0.053 mM for phosphite; Pseudomonas stutzeri [Costas 2001]
- 0.054 mM for NAD+ (Opt13 variant); Pseudomonas stutzeri [McLachlan 2008]
- 0.0549 mM for phosphonate (pH 7.3, 25°C); Cupriavidus metallidurans [Hung 2012]
- 0.055 mM for NAD+; Pseudomonas stutzeri [Costas 2001]
- 0.055 mM for phosphite (wild-type); Pseudomonas stutzeri [Fogle 2007]
- 0.056 mM for NAD+ (mutant Q137R/I150F/Q215L/R275Q/L276Q, pH 7.3, 25°C); Pseudomonas stutzeri [Johannes 2005]
- 0.056 mM for NAD+ (pH 7.2, 30°C); Pseudomonas stutzeri [Hirota 2012]
- 0.056 mM for NADP+ (mutant D13E/M26I/E175A/T181S/A308T/E332N/C336D, pH 7.3, 25°C); Pseudomonas stutzeri [Woodyer 2006]
- 0.057 mM for NAD+ (mutant Q137R/I150F/Q215L/R275Q/L276Q/A319E/V315A/Q132R, pH 7.3, 25°C); Pseudomonas stutzeri [Johannes 2005]
- 0.057 mM for NADP+ (mutant D13E/M26I/E175A/T181S/E332N/C336D, pH 7.3, 25°C); Pseudomonas stutzeri [Woodyer 2006]
- 0.057 mM for phosphite (parent enzyme); Pseudomonas stutzeri [McLachlan 2008]
- 0.057 mM for phosphite (wild-type, pH 7.3, 25°C); Pseudomonas stutzeri [Johannes 2005]
- 0.058 mM for phosphite (mutant Q215L, pH 7.3, 25°C); Pseudomonas stutzeri [Johannes 2005]
- 0.06 mM for NAD+ (25°C, pH 7.25, A176R mutant enzyme); Pseudomonas stutzeri [Woodyer 2003]
- 0.06 mM for NAD+ (mutant Q132R, pH 7.3, 25°C); Pseudomonas stutzeri [Johannes 2005]
- 0.062 mM for NAD+ (mutant D79A); Pseudomonas stutzeri [Fogle 2007]
- 0.062 mM for phosphite (cosubstrate NADP+, mutant D13E/M26I/E175A/T181S/E332N/C336D, pH 7.3, 25°C); Pseudomonas stutzeri [Woodyer 2006]
- 0.063 mM for NAD+ (mutant Q137R/I150F/Q215L/R275Q/L276Q/A319E/V315A/V71I, pH 7.3, 25°C); Pseudomonas stutzeri [Johannes 2005]
- 0.064 mM for NAD+ (mutant Q215L, pH 7.3, 25°C); Pseudomonas stutzeri [Johannes 2005]
- 0.065 mM for NAD+ (mutant Q137R/I150F/Q215L/R275Q/D162N/V315A, pH 7.3, 25°C); Pseudomonas stutzeri [Johannes 2005]
- 0.065 mM for NADP+ (mutant D13E/M26I/E175A/E332N/C336D, pH 7.3, 25°C); Pseudomonas stutzeri [Woodyer 2006]
- 0.066 mM for NAD+ (mutant Q137R, pH 7.3, 25°C); Pseudomonas stutzeri [Johannes 2005]
- 0.066 mM for NAD+ (mutant Q137R/I150F/Q215L/R275Q/L276Q/A319E/V315A, pH 7.3, 25°C); Pseudomonas stutzeri [Johannes 2005]
- 0.066 mM for NAD+ (parent enzyme); Pseudomonas stutzeri [McLachlan 2008]
- 0.066 mM for NAD+ (wild-type, pH 7.3, 25°C); Pseudomonas stutzeri [Johannes 2005]
- 0.07 mM for NAD+ (mutant R275Q, pH 7.3, 25°C); Pseudomonas stutzeri [Johannes 2005]
- 0.07 mM for phosphite (cosubstrate NADP+, mutant D13E/M26I/E175A/T181S/A308T/E332N/C336D, pH 7.3, 25°C); Pseudomonas stutzeri [Woodyer 2006]
- 0.071 mM for NAD+ (mutant Q137R/I150F/Q215L/R275Q/L276Q/A319E/V315A/I313L, pH 7.3, 25°C); Pseudomonas stutzeri [Johannes 2005]
- 0.074 mM for NAD+ (mutant Q137R/I150F/Q215L/R275Q, pH 7.3, 25°C); Pseudomonas stutzeri [Johannes 2005]
- 0.074 mM for NAD+ (mutant R301K, pH 7.3, 25°C); Pseudomonas stutzeri [Hung 2012]
- 0.075 mM for NAD+ (mutant I150F, pH 7.3, 25°C); Pseudomonas stutzeri [Johannes 2005]
- 0.075 mM for NAD+ (mutant Q137R/I150F/Q215L/R275Q/L276Q/A319E/V315A/E130K, pH 7.3, 25°C); Pseudomonas stutzeri [Johannes 2005]
- 0.075 mM for phosphite (mutant Q132R/Q137R/I150F/Q215L/R275Q, pH 7.3, 25°C); Pseudomonas stutzeri [Johannes 2005]
- 0.077 mM for NADP+ (25°C, pH 7.25, A176R mutant enzyme); Pseudomonas stutzeri [Woodyer 2003]
- 0.078 mM for phosphite (mutant R275Q, pH 7.3, 25°C); Pseudomonas stutzeri [Johannes 2005]
- 0.079 mM for phosphite (Opt12 variant); Pseudomonas stutzeri [McLachlan 2008]
- 0.0811 mM for phosphonate (wild-type, pH 7.3, 25°C); Pseudomonas stutzeri [Hung 2012]
- 0.082 mM for phosphite (cosubstrate NAD+, mutant D13E/M26I/E175A/E332N/C336D, pH 7.3, 25°C); Pseudomonas stutzeri [Woodyer 2006]
- 0.084 mM for phosphite (cosubstrate NAD+, mutant D13E/M26I/E175A/T181S/E332N/C336D, pH 7.3, 25°C); Pseudomonas stutzeri [Woodyer 2006]
- 0.087 mM for phosphite (cosubstrate NADP+, mutant D13E/M26I/E175A/E332N/C336D, pH 7.3, 25°C); Pseudomonas stutzeri [Woodyer 2006]
- 0.09 mM for phosphite (Opt13 variant); Pseudomonas stutzeri [McLachlan 2008]
- 0.092 mM for phosphite (mutant Q137R/I150F/Q215L/R275Q/A319E, pH 7.3, 25°C); Pseudomonas stutzeri [Johannes 2005]
- 0.096 mM for phosphite (mutant Q137R/I150F/Q215L/R275Q/L276Q/A319E/V315A, pH 7.3, 25°C); Pseudomonas stutzeri [Johannes 2005]
- 0.099 mM for phosphite (mutant I150F, pH 7.3, 25°C); Pseudomonas stutzeri [Johannes 2005]
- 0.102 mM for NAD+ (mutant W134F, pH 7.3, 25°C); Pseudomonas stutzeri [Hung 2012]
- 0.103 mM for phosphonate (mutant S295A, pH 7.3, 25°C); Pseudomonas stutzeri [Hung 2012]
- 0.105 mM for NAD+ (Opt14 variant); Pseudomonas stutzeri [McLachlan 2008]
- 0.105 mM for phosphite (mutant Q137R/I150F/Q215L/R275Q/L276Q/A319E/V315A/V71I, pH 7.3, 25°C); Pseudomonas stutzeri [Johannes 2005]
- 0.12 mM for phosphite (mutant Q137R/I150F/Q215L/R275Q/L276Q, pH 7.3, 25°C); Pseudomonas stutzeri [Johannes 2005]
- 0.123 mM for phosphite (mutant Q137R/I150F/Q215L/R275Q/L276Q/A319E/V315A/E130K, pH 7.3, 25°C); Pseudomonas stutzeri [Johannes 2005]
- 0.128 mM for NAD+ (pH 7.2, 40°C); Pseudomonas stutzeri [Hirota 2012]
- 0.135 mM for phosphite (mutant Q137R/I150F/Q215L/R275Q/L276Q/A319E/V315A/A325V, pH 7.3, 25°C); Pseudomonas stutzeri [Johannes 2005]
- 0.138 mM for phosphite (cosubstrate NADP+, mutant E175A, pH 7.3, 25°C); Pseudomonas stutzeri [Woodyer 2006]
- 0.14 mM for NADP+ (mutant E175A, pH 7.3, 25°C); Pseudomonas stutzeri [Woodyer 2006]
- 0.142 mM for phosphite (Opt14 variant); Pseudomonas stutzeri [McLachlan 2008]
- 0.144 mM for NADP+ (25°C, pH 7.25, E175A mutant enzyme); Pseudomonas stutzeri [Woodyer 2003]
- 0.144 mM for phosphite (mutant Q137R/I150F/Q215L/R275Q, pH 7.3, 25°C); Pseudomonas stutzeri [Johannes 2005]
- 0.155 mM for phosphite (mutant Q137R/I150F/Q215L/R275Q/D162N/V315A, pH 7.3, 25°C); Pseudomonas stutzeri [Johannes 2005]
- 0.156 mM for phosphite (mutant Q137R/I150F/Q215L/R275Q/L276Q/A319E/V315A/I313L, pH 7.3, 25°C); Pseudomonas stutzeri [Johannes 2005]
- 0.169 mM for phosphite (mutant Q137R/I150F/Q215L/R275Q/L276Q/A319E/V315A/Q132R, pH 7.3, 25°C); Pseudomonas stutzeri [Johannes 2005]
- 0.187 mM for NAD+ (mutant W134A, pH 7.3, 25°C); Pseudomonas stutzeri [Hung 2012]
- 0.201 mM for phosphonate (at pH 7.5 and 30°C); Pseudomonas stutzeri [Beyer 2017]
- 0.216 mM for NAD+ (mutant R301A, pH 7.3, 25°C); Pseudomonas stutzeri [Hung 2012]
- 0.237 mM for phosphonate (pH 7.3, 25°C); Methylorubrum extorquens [Hung 2012]
- 0.238 mM for phosphonate (mutant W134F, pH 7.3, 25°C); Pseudomonas stutzeri [Hung 2012]
- 0.25 mM for NAD+ (mutant S295A, pH 7.3, 25°C); Pseudomonas stutzeri [Hung 2012]
- 0.287 mM for phosphonate (pH 7.2, 40°C); Pseudomonas stutzeri [Hirota 2012]
- 0.475 mM for phosphite (pH 7.0, 25°C); Pseudomonas sp. [Liu 2012]
- 1 mM for NAD+ (mutant R237K); Pseudomonas stutzeri [Fogle 2007]
- 1.07 mM for NADP+ (mutant D13E/M26I/E332N/C336D, pH 7.3, 25°C); Pseudomonas stutzeri [Woodyer 2006]
- 1.11 mM for phosphonate (mutant R301K, pH 7.3, 25°C); Pseudomonas stutzeri [Hung 2012]
- 1.2 mM for phosphite (mutant D79A); Pseudomonas stutzeri [Fogle 2007]
- 1.9 mM for phosphite (cosubstrate NADP+, mutant D13E/M26I/E332N/C336D, pH 7.3, 25°C); Pseudomonas stutzeri [Woodyer 2006]
- 1.9 mM for phosphite (cosubstrate NADP+, wild-type, pH 7.3, 25°C); Pseudomonas stutzeri [Woodyer 2006]
- 1.91 mM for phosphonate (mutant W134A, pH 7.3, 25°C); Pseudomonas stutzeri [Hung 2012]
- 19.4 mM for phosphonate (mutant R301A, pH 7.3, 25°C); Pseudomonas stutzeri [Hung 2012]
- 2.5 mM for NADP+ (wild-type, pH 7.3, 25°C); Pseudomonas stutzeri [Woodyer 2006]
- 2.51 mM for NADP+ (25°C, pH 7.25, wild type enzyme); Pseudomonas stutzeri [Woodyer 2003]

kcat:
- 0.0126 s-1 for phosphite (mutant R237K); Pseudomonas stutzeri [Fogle 2007]
- 0.0305 s-1 for phosphite (mutant D79A); Pseudomonas stutzeri [Fogle 2007]
- 0.041 s-1 for phosphonate (mutant R301A, pH 7.3, 25°C); Pseudomonas stutzeri [Hung 2012]
- 0.23 s-1 for phosphite (mutant D79N); Pseudomonas stutzeri [Fogle 2007]
- 0.58 s-1 for phosphite (mutant NADP-12X NAD); Pseudomonas stutzeri [Fogle 2007]
- 0.621 s-1 for phosphite (mutant K76A); Pseudomonas stutzeri [Fogle 2007]
- 1.4 s-1 for NADP+ (wild-type, pH 7.3, 25°C); Pseudomonas stutzeri [Woodyer 2006]
- 1.41 s-1 for NADP+ (25°C, pH 7.25, wild type enzyme); Pseudomonas stutzeri [Woodyer 2003]
- 1.73 s-1 for phosphonate (mutant W134A, pH 7.3, 25°C); Pseudomonas stutzeri [Hung 2012]
- 1.75 s-1 for NADP+ (mutant D13E/M26I/E332N/C336D, pH 7.3, 25°C); Pseudomonas stutzeri [Woodyer 2006]
- 1.8 s-1 for NADP+ (mutant D13E/M26I/E175A/E332N/C336D, pH 7.3, 25°C); Pseudomonas stutzeri [Woodyer 2006]
- 1.8 s-1 for NADP+ (mutant D13E/M26I/E175A/T181S/E332N/C336D, pH 7.3, 25°C); Pseudomonas stutzeri [Woodyer 2006]
- 1.87 s-1 for phosphonate (at pH 7.5 and 30°C); Pseudomonas stutzeri [Beyer 2017]
- 1.9 s-1 for NADP+ (25°C, pH 7.25, E175A/A176R mutant enzyme); Pseudomonas stutzeri [Woodyer 2003]
- 1.9 s-1 for NADP+ (mutant D13E/M26I/E175A/T181S/A308T/E332N/C336D, pH 7.3, 25°C); Pseudomonas stutzeri [Woodyer 2006]
- 2.04 s-1 for phosphite (mutant NADP-12X NAD); Pseudomonas stutzeri [Fogle 2007]
- 2.18 s-1 for NADP+ (25°C, pH 7.25, A176R mutant enzyme); Pseudomonas stutzeri [Woodyer 2003]
- 2.18 s-1 for NADP+ (25°C, pH 7.25, E175A mutant enzyme); Pseudomonas stutzeri [Woodyer 2003]
- 2.2 s-1 for NADP+ (mutant E175A, pH 7.3, 25°C); Pseudomonas stutzeri [Woodyer 2006]
- 2.42 s-1 for phosphite (wild-type); Pseudomonas stutzeri [Fogle 2007]
- 2.53 s-1 for phosphonate (mutant S295A, pH 7.3, 25°C); Pseudomonas stutzeri [Hung 2012]
- 2.8 s-1 for NAD+ (mutant K330*, pH 7.3, 25°C); Pseudomonas stutzeri [Woodyer 2006]
- 2.8 s-1 for NAD+ (mutant Q132R/Q137R/I150F/Q215L/R275Q, pH 7.3, 25°C); Pseudomonas stutzeri [Johannes 2005]
- 2.85 s-1 for NAD+ (mutant Q137R/I150F/Q215L/R275Q/D162N/V315A, pH 7.3, 25°C); Pseudomonas stutzeri [Johannes 2005]
- 2.9 s-1 for NAD+ (mutant Q137R/I150F/Q215L/R275Q/L276Q, pH 7.3, 25°C); Pseudomonas stutzeri [Johannes 2005]
- 2.9 s-1 for NAD+ (mutant Q137R/I150F/Q215L/R275Q/L276Q/A319E/V315A, pH 7.3, 25°C); Pseudomonas stutzeri [Johannes 2005]
- 2.9 s-1 for NAD+ (wild-type, pH 7.3, 25°C); Pseudomonas stutzeri [Woodyer 2006]
- 2.93 s-1 for NAD+ (25°C, pH 7.25, wild type enzyme); Pseudomonas stutzeri [Woodyer 2003]
- 2.96 s-1 for phosphonate (mutant W134F, pH 7.3, 25°C); Pseudomonas stutzeri [Hung 2012]
- 3.13 s-1 for NAD+ (mutant Q132R, pH 7.3, 25°C); Pseudomonas stutzeri [Johannes 2005]
- 3.2 s-1 for NAD+ (mutant Q137R/I150F/Q215L/R275Q/A319E, pH 7.3, 25°C); Pseudomonas stutzeri [Johannes 2005]
- 3.2 s-1 for NAD+ (mutant Q137R/I150F/Q215L/R275Q/L276Q/A319E/V315A/Q132R, pH 7.3, 25°C); Pseudomonas stutzeri [Johannes 2005]
- 3.2 s-1 for NAD+ (mutant Q137R/I150F/Q215L/R275Q/L276Q/A319E/V315A/Q132R/V71I/E130K/I313L/A325V, pH 7.3, 25°C); Pseudomonas stutzeri [Johannes 2005]
- 3.25 s-1 for phosphite (12 x PTDH mutant); Pseudomonas stutzeri [McLachlan 2008]
- 3.26 s-1 for phosphite (thermostable mutant 12X-PTDH); Pseudomonas stutzeri [Fogle 2007]
- 3.27 s-1 for phosphonate (mutant 17X-PTDH, pH 7.3, 25°C); Pseudomonas stutzeri [Hung 2012]
- 3.36 s-1 for phosphonate (pH 7.3, 25°C); Nostoc punctiforme [Hung 2012]
- 3.5 s-1 for NAD+ (25°C, pH 7.25, E175A mutant enzyme); Pseudomonas stutzeri [Woodyer 2003]
- 3.5 s-1 for NAD+ (mutant Q137R/I150F/Q215L/R275Q/L276Q/A319E/V315A/A325V, pH 7.3, 25°C); Pseudomonas stutzeri [Johannes 2005]
- 3.5 s-1 for NAD+ (mutant Q137R/I150F/Q215L/R275Q/L276Q/A319E/V315A/E130K, pH 7.3, 25°C); Pseudomonas stutzeri [Johannes 2005]
- 3.5 s-1 for NAD+ (mutant Q137R/I150F/Q215L/R275Q/L276Q/A319E/V315A/I313L, pH 7.3, 25°C); Pseudomonas stutzeri [Johannes 2005]
- 3.5 s-1 for NAD+ (mutant Q137R/I150F/Q215L/R275Q/L276Q/A319E/V315A/V71I, pH 7.3, 25°C); Pseudomonas stutzeri [Johannes 2005]
- 3.55 s-1 for phosphite (Opt12 and Opt13 variants); Pseudomonas stutzeri [McLachlan 2008]
- 3.6 s-1 for NAD+ (mutant M26I/E332N/C336D, pH 7.3, 25°C); Pseudomonas stutzeri [Woodyer 2006]
- 3.6 s-1 for NAD+ (mutant Q137R/I150F/Q215L/R275Q, pH 7.3, 25°C); Pseudomonas stutzeri [Johannes 2005]
- 3.65 s-1 for phosphite (Opt14 variant); Pseudomonas stutzeri [McLachlan 2008]
- 3.68 s-1 for phosphonate (mutant Y139F, pH 7.3, 25°C); Pseudomonas stutzeri [Hung 2012]
- 3.7 s-1 for NAD+ (mutant D13E/M26I/E332N/C336D, pH 7.3, 25°C); Pseudomonas stutzeri [Woodyer 2006]
- 3.94 s-1 for NAD+ (25°C, pH 7.25, E175A/A176R mutant enzyme); Pseudomonas stutzeri [Woodyer 2003]
- 3.96 s-1 for NAD+ (mutant Q132R, pH 7.3, 25°C); Pseudomonas stutzeri [Johannes 2005]
- 4 s-1 for NAD+ (mutant D13E/M26I/E175A/E332N/C336D, pH 7.3, 25°C); Pseudomonas stutzeri [Woodyer 2006]
- 4.1 s-1 for NAD+ (mutant R275Q, pH 7.3, 25°C); Pseudomonas stutzeri [Johannes 2005]
- 4.28 s-1 for NAD+ (25°C, pH 7.25, A176R mutant enzyme); Pseudomonas stutzeri [Woodyer 2003]
- 4.3 s-1 for NAD+ (mutant D13E/M26I/E175A/T181S/E332N/C336D, pH 7.3, 25°C); Pseudomonas stutzeri [Woodyer 2006]
- 4.367 s-1 for phosphite (parent enzyme); Pseudomonas stutzeri [McLachlan 2008]
- 4.4 s-1 for NAD+ (mutant I150F, pH 7.3, 25°C); Pseudomonas stutzeri [Johannes 2005]
- 4.4 s-1 for NAD+ (wild-type, pH 7.3, 25°C); Pseudomonas stutzeri [Johannes 2005]
- 4.5 s-1 for phosphonate (mutant R301K, pH 7.3, 25°C); Pseudomonas stutzeri [Hung 2012]
- 4.6 s-1 for NAD+ (mutant Q215L, pH 7.3, 25°C); Pseudomonas stutzeri [Johannes 2005]
- 4.75 s-1 for NAD+ (mutant Q137R, pH 7.3, 25°C); Pseudomonas stutzeri [Johannes 2005]
- 5.1 s-1 for phosphonate (pH 7.3, 25°C); Methylorubrum extorquens [Hung 2012]
- 5.7 s-1 for NAD+ (mutant D13E/M26I/E175A/T181S/A308T/E332N/C336D, pH 7.3, 25°C); Pseudomonas stutzeri [Woodyer 2006]
- 6.57 s-1 for phosphonate (wild-type, pH 7.3, 25°C); Pseudomonas stutzeri [Hung 2012]
- 6.83 s-1 for phosphonate (pH 7.3, 25°C); Cupriavidus metallidurans [Hung 2012]
- 7.33 s-1 for phosphite; Pseudomonas stutzeri [Costas 2001]
- 7.5 s-1 for phosphite (mutant E266Q); Pseudomonas stutzeri [Fogle 2007]

kcat/KM:
- 0.00211 mM-1 s-1 for phosphonate (mutant R301A, pH 7.3, 25°C); Pseudomonas stutzeri [Hung 2012]
- 0.901 mM-1 s-1 for phosphonate (mutant W134A, pH 7.3, 25°C); Pseudomonas stutzeri [Hung 2012]
- 117 mM-1 s-1 for phosphonate (mutant 17X-PTDH, pH 7.3, 25°C); Pseudomonas stutzeri [Hung 2012]
- 12.4 mM-1 s-1 for phosphonate (mutant W134F, pH 7.3, 25°C); Pseudomonas stutzeri [Hung 2012]
- 24.6 mM-1 s-1 for phosphonate (mutant S295A, pH 7.3, 25°C); Pseudomonas stutzeri [Hung 2012]
- 4.05 mM-1 s-1 for phosphonate (mutant R301K, pH 7.3, 25°C); Pseudomonas stutzeri [Hung 2012]
- 9.3 mM-1 s-1 for phosphonate (at pH and °C); Pseudomonas stutzeri [Beyer 2017]
- 94.4 mM-1 s-1 for phosphonate (mutant Y139F, pH 7.3, 25°C); Pseudomonas stutzeri [Hung 2012]

Enzyme: EC 1.20.1.1: phosphonate dehydrogenase.
Class: Oxidoreductases > Acting on phosphorus or arsenic in donors > With NAD+ or NADP+ as acceptor
Synonyms: NAD-dependent phosphite dehydrogenase, NAD:phosphite oxidoreductase, phosphite dehydrogenase, PTDH, PtxD
Protein:
- Pseudomonas stutzeri, Alcaligenes faecalis, Pseudomonas stutzeri WM88, Pseudomonas stutzeri WW88, Cupriavidus metallidurans, Cupriavidus metallidurans CH34, Methylorubrum extorquens, Methylorubrum extorquens ATCC 14718 / DSM 1338 / JCM 2805 / NCIMB 9133 / AM1, Nostoc punctiforme, Ralstonia sp. [Vrtis 2001, Woodyer 2003, Relyea 2005a, Relyea 2005b, Johannes 2005, Johannes 2007, Woodyer 2006, Woodyer 2005, Fogle 2007, Hung 2012, Hirota 2012, Beyer 2017, Kanda 2014]
- F2YGD2; Pseudomonas sp., Pseudomonas sp. K [Liu 2012]
- ptxD (G4XDR8); Ralstonia sp., Ralstonia sp. 4506 [Hirota 2012]
- ptxD (O69054); Pseudomonas stutzeri, Pseudomonas stutzeri WM88 [Costas 2001, McLachlan 2008, Hung 2012, Zou 2012, Ranaghan 2014]
- ptxD (O69054) (Stutzerimonas stutzeri); Stutzerimonas stutzeri [Howe 2019, Stevens 2020]
- ptxD (O69054) (ptxD (O69054): Stutzerimonas stutzeri); Stutzerimonas stutzeri [Guo 2020]

References:
[Costas 2001] Costas, A.M.G.; White, A.K.; Metcalf, W.W. Purification and characterization of a novel phosphorus-oxidizing enzyme from Pseudomonas stutzeri WM88 (2001), J. Biol. Chem., 276, 17429-17436.
[Vrtis 2001] Vrtis, J.M.; White, A.K.; Metcalf, W.W.; van der Donk, W.A. Phosphite dehydrogenase: An unusual phosphoryl transfer reaction (2001), J. Am. Chem. Soc., 123, 2672-2673.
[Woodyer 2003] Woodyer, R.; van der Donk, W.A.; Zhao, H. Relaxing the nicotinamide cofactor specificity of phosphite dehydrogenase by rational design (2003), Biochemistry, 42, 11604-11614.
[Relyea 2005a] Relyea, H.A.; Vrtis, J.M.; Woodyer, R.; Rimkus, S.A.; van der Donk, W.A. Inhibition and pH dependence of phosphite dehydrogenase (2005), Biochemistry, 44, 6640-6649.
[Relyea 2005b] Relyea, H.A.; van der Donk, W.A. Mechanism and applications of phosphite dehydrogenase (2005), Bioorg. Chem., 33, 171-189.
[Johannes 2005] Johannes, T.W.; Woodyer, R.D.; Zhao, H. Directed evolution of a thermostable phosphite dehydrogenase for NAD(P)H regeneration (2005), Appl. Environ. Microbiol., 71, 5728-5734.
[Johannes 2007] Johannes, T.W.; Woodyer, R.D.; Zhao, H. Efficient regeneration of NADPH using an engineered phosphite dehydrogenase (2007), Biotechnol. Bioeng., 96, 18-26.
[Woodyer 2006] Woodyer, R.; van der Donk, W.A.; Zhao, H. Optimizing a biocatalyst for improved NAD(P)H regeneration: directed evolution of phosphite dehydrogenase (2006), Comb. Chem. High Throughput Screen., 9, 237-245.
[Woodyer 2005] Woodyer, R.; Zhao, H.; van der Donk, W.A. Mechanistic investigation of a highly active phosphite dehydrogenase mutant and its application for NADPH regeneration (2005), FEBS J., 272, 3816-3827.
[Fogle 2007] Fogle, E.J.; van der Donk, W.A. Pre-steady-state studies of phosphite dehydrogenase demonstrate that hydride transfer is fully rate limiting (2007), Biochemistry, 46, 13101-13108.
[McLachlan 2008] McLachlan, M.J.; Johannes, T.W.; Zhao, H. Further improvement of phosphite dehydrogenase thermostability by saturation mutagenesis (2008), Biotechnol. Bioeng., 99, 268-274.
[Liu 2012] Liu, D.F.; Ding, H.T.; Du, Y.Q.; Zhao, Y.H.; Jia, X.M. Cloning, expression, and characterization of a wide-pH-range stable phosphite dehydrogenase from Pseudomonas sp. K in Escherichia coli (2012), Appl. Biochem. Biotechnol., 166, 1301-1313.
[Hung 2012] Hung, J.E.; Fogle, E.J.; Christman, H.D.; Johannes, T.W.; Zhao, H.; Metcalf, W.W.; van der Donk, W.A. Investigation of the role of Arg301 identified in the X-ray structure of phosphite dehydrogenase (2012), Biochemistry, 51, 4254-4262.
[Zou 2012] Zou, Y.; Zhang, H.; Brunzelle, J.S.; Johannes, T.W.; Woodyer, R.; Hung, J.E.; Nair, N.; van der Donk, W.A.; Zhao, H.; Nair, S.K. Crystal structures of phosphite dehydrogenase provide insights into nicotinamide cofactor regeneration (2012), Biochemistry, 51, 4263-4270.
[Hirota 2012] Hirota, R.; Yamane, S.T.; Fujibuchi, T.; Motomura, K.; Ishida, T.; Ikeda, T.; Kuroda, A. Isolation and characterization of a soluble and thermostable phosphite dehydrogenase from Ralstonia sp. strain 4506 (2012), J. Biosci. Bioeng., 113, 445-450.
[Beyer 2017] Beyer, N.; Kulig, J.K.; Bartsch, A.; Hayes, M.A.; Janssen, D.B.; Fraaije, M.W. P450BM3 fused to phosphite dehydrogenase allows phosphite-driven selective oxidations (2017), Appl. Microbiol. Biotechnol., 101, 2319-2331 .
[Ranaghan 2014] Ranaghan, K.; Hung, J.; Bartlett, G.; Mooibroek, T.; Harvey, J.; Woolfson, D.; Van Der Donk, W.; Mulholland, A. A catalytic role for methionine revealed by a combination of computation and experiments on phosphite dehydrogenase (2014), Chem. Sci., 5, 2191-2199 .
[Kanda 2014] Kanda, K.; Ishida, T.; Hirota, R.; Ono, S.; Motomura, K.; Ikeda, T.; Kitamura, K.; Kuroda, A. Application of a phosphite dehydrogenase gene as a novel dominant selection marker for yeasts (2014), J. Biotechnol., 182-183, 68-73 .
[Guo 2020] Guo, Z.W.; Ou, X.Y.; Liang, S.; Gao, H.F.; Zhang, L.Y.; Zong, M.H.; Lou, W.Y. Recruiting a phosphite dehydrogenase/formamidase-driven antimicrobial contamination system in Bacillus subtilis for nonsterilized fermentation of acetoin (2020), ACS Synth. Biol., 9, 2537-2545.
[Howe 2019] Howe, G.W.; van der Donk, W.A. Temperature-independent kinetic isotope effects as evidence for a Marcus-like model of hydride tunneling in phosphite dehydrogenase (2019), Biochemistry, 58, 4260-4268.
[Stevens 2020] Stevens, D.R.; Hammes-Schiffer, S. Examining the mechanism of phosphite dehydrogenase with quantum mechanical/molecular mechanical free energy simulations (2020), Biochemistry, 59, 943-954.